# PYCARD (PYD and CARD domain containing)

Organism: Homo sapiens
Source: PhosphoSitePlus regulatory sites

Modified sites with a known effect (3):
- Y60 phosphorylation: TDKLVSFyLETYGAE | domain PYRIN | function: activity, induced | process: signaling pathway regulation | note: important for NLRP2 inflammasome complex formation and function | PMID 31333677
- Y137 phosphorylation: EWLLDALyGKVLTDE | domain CARD | function: activity, induced | process: signaling pathway regulation | note: important for NLRP2 inflammasome complex formation and function | PMID 31333677
- Y146 phosphorylation: KVLTDEQyQAVRAEP | domain CARD | function: molecular association, regulation | protein binding: PYCARD (induced) | note: mediated/regulates pyroptosis | PMID 33568399

Protein type: Adaptor/scaffold; Tumor suppressor
UniProt: Q9ULZ3
